Factor XIII with fibrinogen
KEGG drug D08812
Also called: Aprotinin, thrombin, human blood-coagulation factor XIII fraction, calcium chloride hydrate and freeze-dried human fibrinogen; Beriplast P combi-set (TN)

## Properties
- Component: Aprotinin, Thrombin, Human blood-coagulation factor XIII fraction, Calcium chloride hydrate, Freeze-dried human fibrinogen

## Efficacy
- Surgical aid (tissue adhesive)

## Classification
- Therapeutic category of drugs in Japan > 6  Agents against pathologic organisms and parasites > 63  Biological preparations > 634  Human blood preparations > 6349  Others

## Comment
- Therapeutic category: 6349
- Product: D08812<JP>

## Cross-references
- PubChem: 96025495
